Compound: gamma-L-Glutamyl-L-propargylglycine
KEGG compound C22139

[Properties]
* Formula: C10H14N2O5
* Exact mass: 242.0903
* Mol weight: 242.2286

[Reactions]
* L-Propargylglycine + L-Glutamate <=> gamma-L-Glutamyl-L-propargylglycine (R12410, EC 6.3.2.-)
* gamma-L-Glutamyl-L-propargylglycine + 2-Oxoglutarate + Oxygen <=> L-gamma-Glutamyl-(3R)-L-beta-ethynylserine + Succinate + CO2 (R12411, EC 1.14.11.-)

[Pathways]
* Biosynthesis of various other secondary metabolites (map00997)
* Metabolic pathways (map01100)
* Biosynthesis of secondary metabolites (map01110)

[Modules]
* Ethynylserine biosynthesis, lysine => ethynylserine (M00906)

[Cross-references]
* PubChem: 405226330
